SYTB, synaptotagmin-2 (Arabidopsis thaliana)

Lipid-related gene in the LIPID MAPS Proteome Database (LMP011323). Gene ID 838597. UniProt B6ETT4.

Synonyms: ATSYTB; NTMC2T1.2; NTMC2TYPE1.2; synaptotagmin 2; SYT2; SYTB; T20H2.13; T20H2_13
Alternate names: synaptotagmin-2
Cofactor: Name=Ca(2+); Xref=ChEBI:CHEBI:29108; Evidence={ECO:0000250};
Function: May play an important role in regulating an unconventional protein trafficking from the cytosol to the extracelluar matrix. {ECO:0000269 PubMed:22140429}.
Similarity: Belongs to the synaptotagmin family. {ECO:0000305}.
Similarity: Contains 2 C2 domains. {ECO:0000255 PROSITE- ProRule:PRU00041}.
Subcellular Location: Golgi apparatus membrane {ECO:0000305 PubMed:22140429}; Single-pass membrane protein {ECO:0000305 PubMed:22140429}.
GO function: lipid binding (IEA); metal ion binding (IEA)
GO process: protein secretion (IMP)
GO component: Golgi apparatus (IDA); integral component of membrane (IEA)
Domains: C2 domain